cell death activator CIDE-A
KEGG ortholog K25893
Symbol: CIDEA

Pathways:
AMPK signaling pathway (map04152)

Genes in model organisms:
Homo sapiens (human): CIDEA
Mus musculus (house mouse): Cidea
Rattus norvegicus (rat): Cidea
Danio rerio (zebrafish): cidea

References:
Inohara N et al. CIDE, a novel family of cell death activators with homology to the 45 kDa subunit of the DNA fragmentation factor. EMBO J 17:2526-33 (1998) PMID:9564035
